Automatic matches of the figure's words to Homo sapiens gene names (unchecked): BRAF, RAF1, KDR, PDGFRB, JUN, ABO

Caption: The mechanism of optimal therapeutic drugs in each subtype of breast cancer. Sorafenib, Paclitaxel, and Vincristine were applicable for the basal-like subtype treatment, Irinotecan was optimum for the her2-enriched subtype treatment, Vemurafenib was suitable for the luminal A subtype treatment, and Vorinostat was applied to the luminal B subtype treatment.
Paper: Quantifying Risk Pathway Crosstalk Mediated by miRNA to Screen Precision drugs for Breast Cancer Patients. Yingqi Xu, et al. Genes (Basel). 2019 Sep;10(9):657. PMC6770221, Figure 6
Pathway figure: Mechanism of optimal therapeutic drugs in each subtype of breast cancer
